Alcohols
Rattus norvegicus, Comparative Toxicogenomics Database, MeSH D000438

Alcohols affects the expression of mRNA:
- Cidea (PMID 26115886)

Alcohols results in decreased expression of mRNA:
- Mtnr1a (PMID 36572547)

Alcohols results in decreased expression of:
- Nos3 (PMID 24300283)

Interactions in context:
- Scopoletin inhibits the reaction [Alcohols affects the expression of CIDEA mRNA] (PMID 26115886)
- Alcohols promotes the reaction [Cocaine results in increased expression of FOS protein] (PMID 11882344)
- Acetaminophen inhibits the reaction [Alcohols results in decreased expression of MTNR1A mRNA] (PMID 36572547)
- SULT2A1 protein results in increased sulfation of Alcohols (PMID 23026138)
- [Carbon Tetrachloride co-treated with Alcohols] results in increased expression of TNF protein (PMID 17659698)

Effects on cell and tissue processes:
- Alcohols results in increased lipid biosynthetic process, in Liver (PMID 26115886)
- Alcohols results in increased lipid biosynthetic process, in Adipose Tissue, White (PMID 26115886)
- Scopoletin inhibits the reaction [Alcohols results in increased lipid biosynthetic process], in Adipose Tissue, White (PMID 26115886)
- Scopoletin inhibits the reaction [Alcohols results in increased lipid biosynthetic process], in Liver (PMID 26115886)
- Silymarin inhibits the reaction [Alcohols results in increased lipid biosynthetic process], in Adipose Tissue, White (PMID 26115886)
- Silymarin inhibits the reaction [Alcohols results in increased lipid biosynthetic process], in Liver (PMID 26115886)
- Alcohols results in increased lipid oxidation, in Retina (PMID 36572547)
- [Alcohols results in increased lipid oxidation] which results in increased abundance of Malondialdehyde, in Retina (PMID 36572547)
- Alcohols affects melatonin metabolic process, in Body Regions (PMID 36572547)
- [Alcohols affects melatonin metabolic process] which results in decreased abundance of Melatonin, in Body Regions (PMID 36572547)
- Alcohols results in decreased superoxide dismutase activity, in Body Regions (PMID 36572547)
- Alcohols results in increased vasculature development, in Cerebral Cortex (PMID 2597344)
- sabeluzole inhibits the reaction [Alcohols results in increased vasculature development], in Cerebral Cortex (PMID 2597344)
- Alcohols results in decreased vasodilation, in Aorta (PMID 24300283)
- Alcohols results in decreased visual perception, in Eye (PMID 36572547)
